Regulon: ywbI regulon
Species: Bacillus subtilis 168
Database: SubtiWiki
Description: transcriptional regulator (LysR family)
Locus: BSU_38310

Activated targets (2):
Operon ywbH-ywbG
  - ywbH (BSU_38320), holin-like protein
  - ywbG (BSU_38330), holin-like auxilary protein
